Relations of Homo sapiens NDUFA10 in Recon X, through Pathway Commons
The pairs below are inferred automatically from reactions and complexes. Any citations are for those, not for the pair itself.

NDUFA10 catalyses a step that follows the step catalysed by ABAT [PMID 2925663, 7721088, 8155713, 8269919, 8786138, 9417993 and 1 more]; ALDH1B1 [PMID 7180843, 10453733, 11047755, 19185523, 19185524]; ALDH2 [PMID 7180843, 10453733, 11047755, 19185523, 19185524]; ALDH3A2 [PMID 7180843, 10453733, 11047755, 19185523, 19185524]; ALDH7A1 [PMID 7180843, 10453733, 11047755, 19185523, 19185524]; ALDH9A1 [PMID 7180843, 10453733, 11047755, 19185523, 19185524]; CFAP410 [PMID 340460, 2115809, 2923620, 3338458, 7180843, 8401296 and 8 more]; COQ3 [PMID 1965190, 7180843, 7380842, 10777520, 11051212, 19185523 and 1 more]; ENTPD1 [PMID 3081514, 7180843, 19185523, 19185524]; ENTPD3 [PMID 3081514, 7180843, 19185523, 19185524]; ENTPD8 [PMID 3081514, 7180843, 19185523, 19185524]; LEFTY1 [PMID 3597357, 7180843, 9214289, 19185523, 19185524]; MARK1 [PMID 340460, 2115809, 2923620, 3338458, 7180843, 8401296 and 8 more]; PFKL [PMID 340460, 2115809, 2923620, 3338458, 7180843, 8401296 and 8 more]; PFKM [PMID 340460, 2115809, 2923620, 3338458, 7180843, 8401296 and 8 more]; PFKP [PMID 340460, 2115809, 2923620, 3338458, 7180843, 8401296 and 8 more]; PYCR1 [PMID 3597357, 7180843, 9214289, 19185523, 19185524]; PYCR2 [PMID 3597357, 7180843, 9214289, 19185523, 19185524]; PYCR3 [PMID 3597357, 7180843, 9214289, 19185523, 19185524]; VNN1 [PMID 7180843, 10453733, 11047755, 19185523, 19185524]; VNN2 [PMID 7180843, 10453733, 11047755, 19185523, 19185524]; VNN3P [PMID 7180843, 10453733, 11047755, 19185523, 19185524].
NDUFA10 catalyses a step that precedes the step catalysed by ABAT [PMID 2925663, 7721088, 8155713, 8269919, 8786138, 9417993 and 1 more]; ALDH1B1 [PMID 7180843, 10453733, 11047755, 19185523, 19185524]; ALDH2 [PMID 7180843, 10453733, 11047755, 19185523, 19185524]; ALDH3A2 [PMID 7180843, 10453733, 11047755, 19185523, 19185524]; ALDH7A1 [PMID 7180843, 10453733, 11047755, 19185523, 19185524]; ALDH9A1 [PMID 7180843, 10453733, 11047755, 19185523, 19185524]; CFAP410 [PMID 340460, 2115809, 2923620, 3338458, 7180843, 8401296 and 8 more]; ENTPD1 [PMID 3081514, 7180843, 19185523, 19185524]; ENTPD3 [PMID 3081514, 7180843, 19185523, 19185524]; ENTPD8 [PMID 3081514, 7180843, 19185523, 19185524]; LEFTY1 [PMID 3597357, 7180843, 9214289, 19185523, 19185524]; MARK1 [PMID 340460, 2115809, 2923620, 3338458, 7180843, 8401296 and 8 more]; PFKL [PMID 340460, 2115809, 2923620, 3338458, 7180843, 8401296 and 8 more]; PFKM [PMID 340460, 2115809, 2923620, 3338458, 7180843, 8401296 and 8 more]; PFKP [PMID 340460, 2115809, 2923620, 3338458, 7180843, 8401296 and 8 more]; PYCR1 [PMID 3597357, 7180843, 9214289, 19185523, 19185524]; PYCR2 [PMID 3597357, 7180843, 9214289, 19185523, 19185524]; PYCR3 [PMID 3597357, 7180843, 9214289, 19185523, 19185524]; VNN1 [PMID 7180843, 10453733, 11047755, 19185523, 19185524]; VNN2 [PMID 7180843, 10453733, 11047755, 19185523, 19185524]; VNN3P [PMID 7180843, 10453733, 11047755, 19185523, 19185524].
NDUFA10 controls consumption of 4-Aminobutanoate [PMID 2925663, 8155713, 8269919, 8786138, 9417993]; 4-ammoniobutanal [PMID 2925663, 8155713, 8269919, 8786138, 9417993]; coenzyme Q10 [PMID 7180843, 9878551, 11695836, 12231006, 12837546, 14741580 and 5 more].
NDUFA10 controls production of 4-Aminobutanoate [PMID 2925663, 8155713, 8269919, 8786138, 9417993]; 4-ammoniobutanal [PMID 2925663, 8155713, 8269919, 8786138, 9417993]; ubiquinol-10 [PMID 7180843, 19185523, 19185524].
NDUFA10 is in a complex with NDUFA1 [PMID 12611891, 14681455, 15317750, 16756485, 16828051, 24344204 and 1 more]; NDUFA11 [PMID 12611891, 14681455, 16756485, 16828051, 24344204, 30030361]; NDUFA12 [PMID 12611891, 14681455, 16756485, 16828051, 24344204, 30030361]; NDUFA13 [PMID 12611891, 14681455, 16756485, 16828051, 24344204, 30030361]; NDUFA2 [PMID 12611891, 14681455, 16756485, 16828051, 24344204, 30030361]; NDUFA3 [PMID 12611891, 14681455, 15317750, 16756485, 16828051, 24344204 and 1 more]; NDUFA4 [PMID 12611891]; NDUFA5 [PMID 12611891, 14681455, 16756485, 16828051, 24344204, 30030361]; NDUFA6 [PMID 12611891, 14681455, 15317750, 16756485, 16828051, 24344204 and 1 more]; NDUFA7 [PMID 12611891, 14681455, 16756485, 16828051, 24344204, 30030361]; NDUFA8 [PMID 12611891, 14681455, 15317750, 16756485, 16828051, 24344204 and 1 more]; NDUFA9 [PMID 12611891, 14681455, 15317750, 16756485, 16828051, 17438127 and 2 more]; NDUFAB1 [PMID 12611891, 14681455, 16756485, 16828051, 24344204, 30030361]; NDUFB1 [PMID 12611891, 14681455, 16756485, 16828051, 24344204, 30030361]; NDUFB10 [PMID 12611891, 14681455, 16756485, 16828051, 24344204, 30030361]; NDUFB2 [PMID 12611891, 14681455, 16756485, 16828051, 24344204, 30030361]; NDUFB3 [PMID 12611891, 14681455, 16756485, 16828051, 24344204, 30030361]; NDUFB4 [PMID 12611891, 14681455, 16756485, 16828051, 24344204, 30030361]; NDUFB5 [PMID 12611891, 14681455, 16756485, 16828051, 24344204, 30030361]; NDUFB6 [PMID 12611891, 14681455, 16756485, 16828051, 24344204, 30030361]; NDUFB7 [PMID 12611891, 14681455, 16756485, 16828051, 24344204, 30030361]; NDUFB8 [PMID 12611891, 14681455, 16756485, 16828051, 17438127, 24344204 and 1 more]; NDUFB9 [PMID 12611891, 14681455, 16756485, 16828051, 24344204, 30030361]; NDUFC1 [PMID 12611891, 14681455, 15317750, 16756485, 16828051, 24344204 and 1 more]; NDUFC2 [PMID 12611891, 14681455, 16756485, 16828051, 24344204, 30030361].
NDUFA10 is in a complex with NDUFS1 [PMID 12611891, 14681455, 16756485, 16828051, 17438127, 24344204 and 1 more]; NDUFS2 [PMID 12611891, 14681455, 16756485, 16828051, 17438127, 24344204 and 1 more]; NDUFS3 [PMID 12611891, 14681455, 16756485, 16828051, 24344204, 30030361]; NDUFS4 [PMID 12611891, 14681455, 16756485, 16828051, 17438127, 24344204 and 1 more]; NDUFS5 [PMID 12611891, 14681455, 15317750, 16756485, 16828051, 24344204 and 1 more]; NDUFS6 [PMID 12611891, 14681455, 16756485, 16828051, 17438127, 24344204 and 1 more]; NDUFS7 [PMID 12611891, 14681455, 16756485, 16828051, 17438127, 24344204 and 1 more]; NDUFS8 [PMID 12611891, 14681455, 16756485, 16828051, 24344204, 30030361]; NDUFV1 [PMID 12611891, 14681455, 16756485, 16828051, 17438127, 24344204 and 1 more]; NDUFV2 [PMID 12611891, 14681455, 16756485, 16828051, 17438127, 24344204 and 1 more]; NDUFV3 [PMID 12611891, 14681455, 16756485, 16828051, 17438127, 24344204 and 1 more]; TUSC3.